Possible Homo sapiens genes, matched automatically to the figure's text: PDK2, PDK1, MTOR

Caption: A signal transduction pathway leading to the phosphorylation and activation of mTOR in response to insulin. Binding of insulin to its receptor activates the receptor tyrosine kinase, which phosphorylates insulin receptor substrate (IRS)-1 and/or –2 (). Phosphotyrosyl residues in these proteins serve as docking sites for PI 3-kinase, whose activation leads to activation of PKB. As described in the text, activation of PKB results in phosphorylation and activation of mTOR, although we stress that other kinases may be involved. Once activated, mTOR phosphorylates the translational repressor, PHAS-I, which dissociates from eIF-4E, thereby increasing the amount of eIF-4E available to mediate translation initiation ().
Paper: Evidence of insulin-stimulated phosphorylation and activation of the mammalian target of rapamycin mediated by a protein kinase B signaling pathway. Pamela H. Scott, et al. Proc Natl Acad Sci U S A. 1998 Jun 23;95(13):7772-7777. PMC22753, Figure 6
Pathway figure: A signal transduction pathway leading to the phosphorylation and activation of mTOR in response to insulin
